Candidate Homo sapiens genes, from OCR of the figure and alias matching: SNAP25, SNAR-E, CSK, SRC, GSK3B, MT-TA
Candidate Mus musculus genes, from OCR of the figure and alias matching: Snap25, ac, Csk, Src, mt-Ta

Caption: A schematic summary graph shows the postsynaptic effects of mGluR2/3 agonists on the regulation of both AMPA and NMDA receptors. The mGluR2/3 agonist APDC significantly increases PKC-mediated phosphorylation of NMDA receptors (). APDC also increases the interaction between Rab4 and syntaxin 4, which facilitates the formation of soluble SNARE complexes that is composed of SNAP-25, syntaxin 4 and VAMP at postsynaptic sites, leading to the increased exocytosis of NMDARs (). Moreover, activation of mGluR2/3 inhibits the AC-cAMP-PKA pathway and thereby activates Src-mediated upregulation of NMDAR functions (). In addition, LY379268 increases the surface expression of AMPA receptors through activating ERK1/2 and GSK-3β signaling pathways (), directly modulates NMDAR expression and function, as well as reverses MK801-induced NMDAR dysfunction via activation of Akt/Gsk-3β pathway ().
Paper: Perspectives on the mGluR2/3 agonists as a therapeutic target for schizophrenia: still promising or a dead end?. Meng-Lin Li, et al. Prog Neuropsychopharmacol Biol Psychiatry. ;60:66-76. PMC4426221, F2
Pathway figure: Schematic summary graph shows the postsynaptic effects of mGluR2/3 agonists on the regulation of both AMPA and NMDA receptors
